Organism: Homo sapiens
Source: CellChatDB v2

Ligand -> receptor pairs (+ joins subunits):
1. OCLN -> OCLN (cell-cell contact; KEGG: hsa04514)

Ligand-side genes: OCLN (Occludin)
Receptor genes: OCLN (Occludin)

Signalling family: OCLN signalling